# PPP1R1B
Organism: Homo sapiens
Identifier: Q9UD71
Protein name: Protein phosphatase 1 regulatory subunit 1B

Regulation collected from pathway and interaction resources:
1. CDK5 (Cyclin-dependent kinase 5) activates PPP1R1B [Cui2007, HPRD, HPRD-phos, KEGG, PhosphoPoint, PhosphoSite, REACH, RLIMS-P, Reactome, SIGNOR, Sparser, Wang, dbPTM, iPTMnet, phosphoELM; PMID 10604473, 11013232, 11050161, 12065642, 12237154, 14529709, 14744247, 15464122, 16040813, 16353915, 16965177, 17194217, 17535922, 18808062, 19465087, 19580849, 20169176, 21704115, 21811441, 21848865, 21904525, 21927600, 21960960, 22777184, 22820052, 24555476, 24560149, 24725413, 25196634, 25820831, 26146906, 26192746, 26465004, 26639316, 26979514, 27037577, 28782235, 28881851, 28904862, 29082320, 29354053, 30140365, 30505273, 31060804, 32456135, 34121997, 34814918]
2. PRKACA (cAMP-dependent protein kinase catalytic subunit alpha) activates PPP1R1B [CA1, Cui2007, HPRD, KEGG, Kinexus, PhosphoPoint, PhosphoSite, Reactome, SIGNOR, Wang, iPTMnet, phosphoELM; PMID 3339428, 6296685, 6319628, 10604473, 1494946, 11717349, 15536496, 15726118, 17194217]
3. CDK5R1 (Cyclin-dependent kinase 5 activator 1) activates PPP1R1B [Sparser, Wang; PMID 11050161, 12956723, 20156529, 22952905, 26488498, 26979514, 28881851]
4. PPP2CA (Serine/threonine-protein phosphatase 2A catalytic subunit alpha isoform) acts on PPP1R1B [DEPOD, REACH; PMID 10217279, 12065642, 21811441]
5. CDK1 (Cyclin-dependent kinase 1) acts on PPP1R1B [HPRD, NetworKIN, PhosphoSite, REACH, phosphoELM; PMID 17570479, 28904862]
6. CSNK2A2 (Casein kinase II subunit alpha') activates PPP1R1B [HPRD, NetworKIN, PhosphoPoint, PhosphoSite, SIGNOR, iPTMnet; PMID 2557337, 17570479]
7. PPP2CB (Serine/threonine-protein phosphatase 2A catalytic subunit beta isoform) acts on PPP1R1B [DEPOD; PMID 10217279, 12065642]
8. PPP3CA (Protein phosphatase 3 catalytic subunit alpha) inhibits PPP1R1B [DEPOD, KEGG, Wang; PMID 10217279, 12065642]
9. PPP3CB (Serine/threonine-protein phosphatase 2B catalytic subunit beta isoform) acts on PPP1R1B [DEPOD; PMID 10217279, 12065642]
10. PPP3CC (Serine/threonine-protein phosphatase 2B catalytic subunit gamma isoform) acts on PPP1R1B [DEPOD; PMID 10217279, 12065642]
11. PPP3R1 (Calcineurin subunit B type 1) inhibits PPP1R1B [CA1; PMID 2153935, 6330098]
12. AURKA (Aurora kinase A) inhibits PPP1R1B [SPIKE; PMID 11551964]
13. CDK2 (Cyclin-dependent kinase 2) acts on PPP1R1B [HPRD, NetworKIN, PhosphoSite, phosphoELM; PMID 17570479]
14. CSNK1E (Casein kinase I isoform epsilon) activates PPP1R1B [SIGNOR; PMID 18991847]
15. CSNK2A1 (Casein kinase II subunit alpha) activates PPP1R1B [HPRD, Kinexus, PhosphoPoint, PhosphoSite, SIGNOR, iPTMnet; PMID 2557337]
16. HSPB6 (Heat shock protein beta-6) inhibits PPP1R1B [SPIKE; PMID 18948619]
17. RPS6KB1 (Ribosomal protein S6 kinase beta-1) activates PPP1R1B [SIGNOR; PMID 33353667]
18. Signalling regulators without a cited paper, each inhibits PPP1R1B: CCN1 [KEGG]; PPP2R5D [Wang]
19. Signalling regulators without a cited paper, each acts on PPP1R1B: CDK10, CDK11B, CDK12, CDK13, CDK16, CDK17, CDK18, CDK19, CDK20, CDK3, CDK4, CDK6, CDK7, CDK8, CDK9 [HPRD, PhosphoSite, phosphoELM]
20. Signalling regulators without a cited paper, each activates PPP1R1B: CSNK1D, PRKAR1A, PRKAR1B, PRKAR2A, PRKAR2B [Wang]; CSNK1G2, PPM1B, PTPA [Cui2007, Wang]; PRKACB [Cui2007, Reactome, Wang]; PRKACG [Reactome, Wang]
21. EGR1 (Early growth response protein 1) induces transcription of PPP1R1B [ExTRI, HOCOMOCO, NTNU.Curated, PAZAR, DoRothEA confidence C; PMID 22593050]
22. hsa-miR-7844-5p targets the mRNA of PPP1R1B [miRTarBase; PMID 33189894]
23. Phosphorylation at Ser9 by CSNK2A2 [KEA; PMID 2557337]; CSNK2A1 [KEA; PMID 2557337]
24. Phosphorylation at Thr34 by PRKACA [HPRD, KEA, PhosphoSite, Reactome, SIGNOR, phosphoELM; PMID 10604473, 1494946, 11717349, 15726118]
25. Phosphorylation at Thr39 by CDK5 [HPRD, KEA; PMID 10604473]
26. Phosphorylation at Ser42 by CSNK2A1 [KEA]
27. Phosphorylation at Ser45 by CSNK2A2 [HPRD, KEA, PhosphoSite, SIGNOR; PMID 17570479, 2557337]; CSNK2A1 [HPRD, KEA, PhosphoSite, SIGNOR; PMID 2557337]
28. Phosphorylation at Ser66 by CSNK2A2 [HPRD, KEA; PMID 2557337]; CSNK2A1 [HPRD, KEA; PMID 2557337]
29. Phosphorylation at Thr75 by CDK5 [HPRD, KEA, PhosphoSite, REACH, RLIMS-P, Reactome, SIGNOR, Sparser, dbPTM, phosphoELM; PMID 10604473, 11013232, 11050161, 12065642, 12237154, 14529709, 14744247, 15464122, 16353915, 16965177, 17194217, 17535922, 18808062, 19465087, 19580849, 20169176, 21704115, 21811441, 21848865, 21904525, 21927600, 21960960, 22777184, 22820052, 24555476, 24560149, 24725413, 25196634, 25820831, 26146906, 26192746, 26465004, 26639316, 26979514, 27037577, 28782235, 28881851, 28904862, 29082320, 29354053, 30140365, 30505273, 31060804, 32456135, 34121997, 34814918]; CDK1 [HPRD, KEA, PhosphoSite, REACH, phosphoELM; PMID 17570479, 28904862]; CDK2 [HPRD, PhosphoSite, phosphoELM]; CDK3 [HPRD, PhosphoSite, phosphoELM]; CDK10 [HPRD, PhosphoSite, phosphoELM]; CDK4 [HPRD, PhosphoSite, phosphoELM]; CDK6 [HPRD, PhosphoSite, phosphoELM]; CDK7 [HPRD, PhosphoSite, phosphoELM]; CDK8 [HPRD, PhosphoSite, phosphoELM]; CDK19 [HPRD, PhosphoSite, phosphoELM]; CDK11B [HPRD, PhosphoSite, phosphoELM]; CDK9 [HPRD, PhosphoSite, phosphoELM]; CDK13 [HPRD, PhosphoSite, phosphoELM]; CDK12 [HPRD, PhosphoSite, phosphoELM]; CDK16 [HPRD, PhosphoSite, phosphoELM]; CDK17 [HPRD, PhosphoSite, phosphoELM]; CDK18 [HPRD, PhosphoSite, phosphoELM]; CDK20 [HPRD, PhosphoSite, phosphoELM]
30. Phosphorylation at Ser102 by CSNK2A2 [HPRD, KEA, PhosphoSite, SIGNOR; PMID 17570479, 2557337]; CSNK2A1 [HPRD, KEA, PhosphoSite, SIGNOR; PMID 2557337]
31. Binding partners, no direction known: DLGAP4 [HPRD, SPIKE; PMID 16169070]; ROBO2 [HPRD, SPIKE; PMID 16169070, 16713569]

Intercellular roles and location: intracellular
SIGNOR pathways: Dopaminergic Synapse
NetPath pathways: Thyroid-stimulating hormone (TSH); Wnt